Peroxisomal multifunctional enzyme type 2 (gene HSD17B4, UniProt P51659, HMDBP00476, locus 5q21); also called 17-beta-HSD 4, 17-beta-hydroxysteroid dehydrogenase 4, 3-alpha,7-alpha,12-alpha-trihydroxy-5-beta-cholest-24-enoyl-CoA hydratase, 3-hydroxyacyl-CoA dehydrogenase, D-bifunctional protein, DBP, MFE-2, Multifunctional protein 2, MPF-2

Organism: Homo sapiens
EC: 1.1.1.n12, 4.2.1.107, 4.2.1.119
Location: Peroxisome
General function: Involved in oxidoreductase activity
Specific function: Bifunctional enzyme acting on the peroxisomal beta-oxidation pathway for fatty acids. Catalyzes the formation of 3-ketoacyl-CoA intermediates from both straight-chain and 2-methyl-branched-chain fatty acids.
Domains: adh_short (PF00106), SCP2 (PF02036), MaoC_dehydratas (PF01575)

Reactions:
(R)-3-hydroxyacyl-CoA+NAD = 3-oxoacyl-CoA+NADH (experimental data)
(24R,25R)-3-alpha,7-alpha,12-alpha,24-tetrahydroxy-5-beta-cholestanoyl-CoA = (24E)-3-alpha,7-alpha,12-alpha-trihydroxy-5-beta-cholest-24-enoyl-CoA+Water (experimental data)
(3R)-3-hydroxyacyl-CoA = (2E)-2-enoyl-CoA+Water (experimental data)
3a,7a-Dihydroxy-5b-cholest-24-enoyl-CoA + Water = 3 alpha,7 alpha,24-Trihydroxy-5beta-cholestanoyl-CoA (experimental data; R04809)
reaction R04810 (experimental data)
3a,7a,12a,24-Tetrahydroxy-5b-cholestanoyl-CoA+NAD = 3a,7a,12a-Trihydroxy-5b-24-oxocholestanoyl-CoA+NADH+Hydrogen Ion (experimental data; R04812)
reaction R04813 (experimental data)

Associated metabolites:
NAD; NADH; 2-Methylacetoacetyl-CoA; 2-Methyl-3-hydroxybutyryl-CoA; Acetoacetyl-CoA; Water; (S)-Methylmalonic acid semialdehyde; (S)-3-Hydroxyhexadecanoyl-CoA; (S)-3-Hydroxytetradecanoyl-CoA; 3-Oxotetradecanoyl-CoA; (S)-3-Hydroxydodecanoyl-CoA; 3-Oxododecanoyl-CoA; (S)-Hydroxydecanoyl-CoA; 3-Oxodecanoyl-CoA; (S)-Hydroxyoctanoyl-CoA; 3-Oxooctanoyl-CoA; (S)-Hydroxyhexanoyl-CoA; 3-Oxohexanoyl-CoA; 3-Oxohexadecanoyl-CoA; 3a,7a,12a-Trihydroxy-5b-cholest-24-enoyl-CoA; 3a,7a,12a,24-Tetrahydroxy-5b-cholestanoyl-CoA; Tridecanoyl-CoA; Heptanoyl-CoA; 3a,7a-Dihydroxy-5b-cholest-24-enoyl-CoA; 3 alpha,7 alpha,24-Trihydroxy-5beta-cholestanoyl-CoA; 3a,7a-Dihydroxy-5b-24-oxocholestanoyl-CoA; Hydrogen Ion; 3a,7a,12a-Trihydroxy-5b-24-oxocholestanoyl-CoA; Bile acid

Pathways:
27-Hydroxylase Deficiency (SMP00720); Cerebrotendinous Xanthomatosis (CTX) (SMP00315); Congenital Bile Acid Synthesis Defect Type II (SMP00314); Congenital Bile Acid Synthesis Defect Type III (SMP00318); Familial Hypercholanemia (FHCA) (SMP00317); fatty acid beta-oxidation; Peroxisome (map04146); Primary bile acid biosynthesis (map00120); Primary bile acid biosynthesis (map00120); Zellweger Syndrome (SMP00316)

Gene Ontology:
Biological process: androgen metabolic process; medium-chain fatty-acyl-CoA metabolic process; fatty acid beta-oxidation using acyl-CoA oxidase; alpha-linolenic acid metabolic process; bile acid biosynthetic process; estrogen metabolic process; very long-chain fatty-acyl-CoA metabolic process
Cellular component: peroxisomal matrix; peroxisomal membrane
Function: oxidoreductase activity; binding; catalytic activity; lipid binding; sterol binding; steroid binding
Molecular function: sterol binding; long-chain-enoyl-CoA hydratase activity; 3alpha,7alpha,12alpha-trihydroxy-5beta-cholest-24-enoyl-CoA hydratase activity; 17-beta-hydroxysteroid dehydrogenase (NAD+) activity; 3-hydroxyacyl-CoA dehydrogenase activity; isomerase activity; nucleotide binding; protein homodimerization activity
Process: metabolic process; oxidation reduction

References:
PMID 15489334, PMID 19608861, PMID 18691976, PMID 19369195, PMID 7487879, PMID 9089413, PMID 9880674, PMID 8902629, PMID 11700068, PMID 15644212, PMID 9482850